Tcf7l2 (MGI:MGI:1202879)
GO-CAM causal activity model. Organism: Mus musculus.

Annotated activities:
- Tcf7l2 has RNA polymerase II cis-regulatory region sequence-specific DNA binding [direct assay: PMID 23260145]
- Tcf7l2 has beta-catenin binding [direct assay: PMID 19503085]
- Tcf7l2 has beta-catenin binding; input Ctnnb1 [physical interaction: PMID 12874278]
- Tcf7l2 has chromatin binding; input Sox17 [genetic interaction: PMID 23824574]
- Tcf7l2 has chromatin binding; input Msx1 [direct assay: PMID 17727834]
- Tcf7l2 acts causally upstream of or within regulation of oligodendrocyte differentiation (occurs in spinal cord white matter) [mutant phenotype: PMID 19503085]
- Tcf7l2 acts causally upstream of or within positive regulation of triglyceride biosynthetic process [mutant phenotype: PMID 23260145]
- Tcf7l2 acts causally upstream of or within embryonic genitalia morphogenesis [genetic interaction: PMID 15057272]
- Tcf7l2 acts causally upstream of or within embryonic hindgut morphogenesis [genetic interaction: PMID 15057272]
- Tcf7l2 acts causally upstream of or within positive regulation of gluconeogenesis [mutant phenotype: PMID 23260145]
- Tcf7l2 acts causally upstream of or within myoblast fate commitment [mutant phenotype: PMID 10937998]
- Tcf7l2 acts causally upstream of or within positive regulation of lipid biosynthetic process [mutant phenotype: PMID 23260145]
- Tcf7l2 acts causally upstream of or within negative regulation of fat cell differentiation [mutant phenotype: PMID 10937998]
- Tcf7l2 acts causally upstream of or within positive regulation of epithelial cell proliferation (occurs in small intestine crypt of lieberkuhn) [mutant phenotype: PMID 19251639]
- Tcf7l2 acts causally upstream of or within negative regulation of fibroblast growth factor receptor signaling pathway [mutant phenotype: PMID 17919533]
- Tcf7l2 acts causally upstream of or within regulation of skeletal muscle tissue development [mutant phenotype: PMID 21177349]
- Tcf7l2 acts causally upstream of or within positive regulation of apoptotic process (occurs in Rathke's pouch) [mutant phenotype: PMID 17919533]
- Tcf7l2 acts causally upstream of or within glucose metabolic process [mutant phenotype: PMID 23260145]
- Tcf7l2 acts causally upstream of or within cellular response to starvation [mutant phenotype: PMID 23260145]
- Tcf7l2 acts causally upstream of or within post-embryonic development [mutant phenotype: PMID 23260145]
- Tcf7l2 acts causally upstream of or within negative regulation of BMP signaling pathway [mutant phenotype: PMID 17919533]
- Tcf7l2 acts causally upstream of or within embryonic digestive tract morphogenesis [genetic interaction: PMID 15057272]
- Tcf7l2 acts causally upstream of or within skin development (results in development of skin) [genetic interaction: PMID 19718027]
- Tcf7l2 acts causally upstream of or within insulin metabolic process [mutant phenotype: PMID 23260145]
- Tcf7l2 acts causally upstream of or within positive regulation of transcription by RNA polymerase II (input Defa5) [genetic interaction: PMID 15778706]
- Tcf7l2 acts causally upstream of or within regulation of insulin secretion involved in cellular response to glucose stimulus [mutant phenotype, sequence orthology: GO_REF:0000008, PMID 19168596]
- Tcf7l2 acts causally upstream of or within negative regulation of transcription by RNA polymerase II [mutant phenotype: PMID 23260145]
- Tcf7l2 acts causally upstream of or within face morphogenesis [genetic interaction: PMID 17699607]
- Tcf7l2 acts causally upstream of or within somatic stem cell population maintenance (occurs in small intestine crypt of lieberkuhn) [mutant phenotype: PMID 9697701]
- Tcf7l2 acts causally upstream of or within secretory granule localization [mutant phenotype: PMID 19168596]
- Tcf7l2 acts causally upstream of or within positive regulation of transcription by RNA polymerase II (input Defa1) [genetic interaction: PMID 15778706]
- Tcf7l2 acts causally upstream of or within odontogenesis of dentin-containing tooth [genetic interaction: PMID 17699607]
- Tcf7l2 acts causally upstream of or within regulation of DNA-templated transcription [direct assay: PMID 12861022]
- Tcf7l2 acts in canonical Wnt signaling pathway [direct assay: PMID 9488439]
- Tcf7l2 acts causally upstream of or within bone mineralization [genetic interaction: PMID 19213727]
- Tcf7l2 acts causally upstream of or within somatic stem cell population maintenance (occurs in small intestine crypt of lieberkuhn; acts on population of epithelial cell of small intestine) [mutant phenotype: PMID 19251639]
- Tcf7l2 acts causally upstream of or within regulation of myelination [mutant phenotype: PMID 19503085]
- Tcf7l2 acts causally upstream of or within oligodendrocyte development (occurs in spinal cord) [mutant phenotype: PMID 19741146]
- Tcf7l2 acts causally upstream of or within somatic stem cell population maintenance (occurs in crypt of lieberkuhn; acts on population of epithelial fate stem cell) [mutant phenotype: PMID 10027409]
- Tcf7l2 acts causally upstream of or within intracellular glucose homeostasis [mutant phenotype: PMID 23028378]
- Tcf7l2 acts causally upstream of or within positive regulation of transcription by RNA polymerase II [direct assay: PMID 23260145]
- Tcf7l2 acts causally upstream of or within negative regulation of organ growth [mutant phenotype: PMID 17919533]
- Tcf7l2 acts causally upstream of or within multicellular organism growth [mutant phenotype: PMID 23260145]
- Tcf7l2 acts causally upstream of or within regulation of gluconeogenesis [mutant phenotype: PMID 23028378]
- Tcf7l2 acts causally upstream of or within glycogen metabolic process [mutant phenotype: PMID 23260145]
- Tcf7l2 acts causally upstream of or within somatic stem cell population maintenance (occurs in skin; acts on population of somatic stem cell) [genetic interaction: PMID 19718027]
- Tcf7l2 acts causally upstream of or within pituitary gland development (results in development of Rathke's pouch) [mutant phenotype: PMID 17919533]
- Tcf7l2 acts causally upstream of or within glucose homeostasis [mutant phenotype: PMID 23028378]
- Tcf7l2 acts causally upstream of or within neural tube development [genetic interaction: PMID 15057272]
- Tcf7l2 has protein binding; input Hdac2 [physical interaction: PMID 19503085]
- Tcf7l2 has protein binding; input Hdac1 [physical interaction: PMID 19503085]
- Tcf7l2 has protein binding; input Ctnnb1 [physical interaction: PMID 20044351]
- Tcf7l2 has transcription cis-regulatory region binding [direct assay: PMID 20044351]
Other statements:
- Tcf7l2 (located in nucleus (part of epidermis basal layer)) [direct assay: PMID 19718027]
- Tcf7l2 (located in nucleus (part of gut; part of epithelial cell)) [direct assay: PMID 9697701]
- Tcf7l2 (located in nucleus) [direct assay: PMID 20044351]
- Tcf7l2 (part of transcription regulator complex) [direct assay: PMID 12861022]